RHEA:83107: (15Z)-tetracosenoate + ATP + CoA = (15Z)-tetracosenoyl-CoA + AMP + diphosphate

Left side:
- (15Z)-tetracosenoate: CHEBI:32392; formula C24H45O2, charge -1; SMILES CCCCCCCC/C=C\CCCCCCCCCCCCCC(=O)[O-]
- ATP [ATP(4−)]: CHEBI:30616; formula C10H12N5O13P3, charge -4; SMILES Nc1ncnc2c1ncn2[C@@H]1O[C@H](COP(=O)([O-])OP(=O)([O-])OP(=O)([O-])[O-])[C@@H](O)[C@H]1O
- CoA [coenzyme A(4−)]: CHEBI:57287; formula C21H32N7O16P3S, charge -4; SMILES CC(C)(COP(=O)([O-])OP(=O)([O-])OC[C@H]1O[C@@H](n2cnc3c(N)ncnc32)[C@H](O)[C@@H]1OP(=O)([O-])[O-])[C@@H](O)C(=O)NCCC(=O)NCCS
Right side:
- (15Z)-tetracosenoyl-CoA [(15Z)-tetracosenoyl-CoA(4−)]: CHEBI:74128; formula C45H76N7O17P3S, charge -4; SMILES CCCCCCCC/C=C\CCCCCCCCCCCCCC(=O)SCCNC(=O)CCNC(=O)[C@H](O)C(C)(C)COP(=O)([O-])OP(=O)([O-])OC[C@H]1O[C@@H](n2cnc3c(N)ncnc32)[C@H](O)[C@@H]1OP(=O)([O-])[O-]
- AMP [adenosine 5'-monophosphate(2−)]: CHEBI:456215; formula C10H12N5O7P, charge -2; SMILES Nc1ncnc2c1ncn2[C@@H]1O[C@H](COP(=O)([O-])[O-])[C@@H](O)[C@H]1O
- diphosphate [diphosphate(3−)]: CHEBI:33019; formula HO7P2, charge -3; SMILES O=P([O-])([O-])OP(=O)([O-])O
Reaction SMILES (left to right): CCCCCCCC/C=C\CCCCCCCCCCCCCC(=O)[O-].NC1=NC=NC2=C1N=CN2[C@@H]1O[C@H](COP(=O)([O-])OP(=O)([O-])OP(=O)([O-])[O-])[C@@H](O)[C@H]1O.CC(C)(COP(=O)([O-])OP(=O)([O-])OC[C@H]1O[C@@H](N2C=NC3=C2N=CN=C3N)[C@H](O)[C@@H]1OP(=O)([O-])[O-])[C@@H](O)C(=O)NCCC(=O)NCCS>>CCCCCCCC/C=C\CCCCCCCCCCCCCC(=O)SCCNC(=O)CCNC(=O)[C@H](O)C(C)(C)COP(=O)([O-])OP(=O)([O-])OC[C@H]1O[C@@H](N2C=NC3=C2N=CN=C3N)[C@H](O)[C@@H]1OP(=O)([O-])[O-].NC1=NC=NC2=C1N=CN2[C@@H]1O[C@H](COP(=O)([O-])[O-])[C@@H](O)[C@H]1O.O=P([O-])([O-])OP(=O)([O-])O
Status: preliminary, chemically balanced.
Comment: Inferred from experimental evidence in parent RHEA:54536.
Specific form of: a very long-chain fatty acid + ATP + CoA = a very long-chain fatty acyl-CoA + AMP + diphosphate (RHEA:54536)

Enzymes curated in Swiss-Prot (5 proteins, 5 organisms):
- Homo sapiens (Human): ACSBG1, Long-chain-fatty-acid--CoA ligase ACSBG1 (Q96GR2; physiological direction left-to-right; experimental; PMID:12975357)
- Bos taurus (Bovine): ACSBG1, Long-chain-fatty-acid--CoA ligase ACSBG1 (Q2KHW5; physiological direction left-to-right; by similarity)
- Macaca fascicularis (Crab-eating macaque) (Cynomolgus monkey): ACSBG1, Long-chain-fatty-acid--CoA ligase ACSBG1 (Q4R4P9; physiological direction left-to-right; by similarity)
- Mus musculus (Mouse): Acsbg1, Long-chain-fatty-acid--CoA ligase ACSBG1 (Q99PU5; physiological direction left-to-right; by similarity)
- Rattus norvegicus (Rat): Acsbg1, Long-chain-fatty-acid--CoA ligase ACSBG1 (Q924N5; physiological direction left-to-right; by similarity)

Literature: PMID:35951481
